MNXR166457: limonene 1,2-monooxygenase

Reaction: NADH + (4R)-limonene + H(+) + O2 = limonene 1,2-epoxide + NAD(+) + H2O
Mass and charge balanced.
EC numbers: 1.14.13.107 (limonene 1,2-monooxygenase)

The same reaction in each source database:
- Rhea 26093: (4R)-limonene + NADH + O2 + H(+) = limonene 1,2-epoxide + NAD(+) + H2O
